Regulated entity: KIZ
Type: protein
Organism: Homo sapiens
Identifier: Q2M2Z5
Protein name: Centrosomal protein kizuna

Curated causal relations that act on it:
PLK1 (Serine/threonine-protein kinase PLK1) up-regulates KIZ by phosphorylation at Thr379 (WSTSSDLtISISEDD).
  Evidence (PMID 16980960; Homo sapiens): Here, we identify a novel centrosomal substrate of plk1, kizuna (kiz), depletion of which causes fragmentation and dissociation of the pericentriolar material from centrioles at prometaphase, resulting in multipolar spindles. Plk1 maintains the integrity of the spindle poles by phosphorylating kiz.